EC 3.4.21.22: coagulation factor IXa (BRENDA) (part 1 of 5)
Reaction: Selective cleavage of Arg-/-Ile bond in factor X to form factor Xa
Class: Hydrolases > Acting on peptide bonds (peptidases) > Serine endopeptidases
Synonyms: More, activated Christmas factor, activated factor IX, factor IXa, factor IXaN, factor IXaAL, factor IXaCH, blood coagulation factor IXa, factor IXabeta, factor IXabeta', factor IXaalpha, Gla-domainless factor IXabeta', FIXa, Christmas factor, circulating factor IXa, human coagulation factor IXa, factor XIa, activated coagulation factor IX, intrinsic Xase, coagulation factor IX, factor IX, FIX, coagulation factor IXa, FIXC, factor IXalphabeta, activated FIX

Protein in Homo sapiens: studied in [Thompson 1986, Osterud 1978, Sturzebecher 1997, London 2000, Hopfner 1999, Fay 1999, Ahmed 1990, Blostein 2000, Falls 2000, Ahmad 2002, Bedsted 2003, Wilkinson 2002, Blostein 2003, Wiebe 2003, Rohlena 2003, Rusconi 2002, Panteleev 2004, Yang 2005, Neuenschwander 2004, Batt 2004, Qiao 2005, Lu 2004, Butenas 2004, Ndonwi 2005, London 2006]; studied in [Misenheimer 2007, Gale 2006, Scheiflinger 2008, Gopalakrishna 2006, Zoegg 2009, Yang 2009, Becker 2009, Gettins 2009, Kim 2009, Hartmann 2009, Hosseini 2010, Misenheimer 2010, Yang 2010, Wang 2010a, Wang 2010b, Chang 2011, Wu 2010, Venkateswarlu 2014, Branchini 2013, Sullenger 2012, Geng 2012, Bloem 2013, Wakabayashi 2013, Neuenschwander 2012, Majumder 2014]; studied in [Meng 2015, Kitazawa 2018, Perot 2015]; F9 (P00740) [Bajaj 2001, Yang 2003, Yang 2004, Schmidt 2005, Neuenschwander 2006, Yang 2006, Zögg 2009, Johnson 2010, Cunha 2011, Kristensen 2016, Sakurada 2017]
Natural substrates and products in Homo sapiens: factor X + H2O -> ? (a chymotrypsin homologue, and one of the gamma-carboxyglutamic acid-containing blood coagulation factors. The proenzyme factor IX is activated by factor XIa) [Thompson 1986, Osterud 1978, Sturzebecher 1997, London 2000, Hopfner 1999, Fay 1999, Ahmed 1990]; factor X + H2O -> fragments of factor X [Blostein 2000]; factor X + H2O -> factor Xa [Falls 2000, Ahmad 2002, Bedsted 2003, Bajaj 2001, Wilkinson 2002, Yang 2003, Blostein 2003, Wiebe 2003, Rohlena 2003, Rusconi 2002, Yang 2005, Neuenschwander 2004]; factor X + H2O -> factor Xa (in the presence of FVIIIa (5 units/ml) at 37 °C) [Yang 2004]; factor X + H2O -> activated factor X + ? [London 2006, Gale 2006, Yang 2006]; factor X + H2O -> activated factor X + ? (the enzyme is part of the coagulation cascade, factor X activation by the intrinsic tenase complex, factor IXa-factor VIIIa, is the rate-limiting step for thrombin generation) [Misenheimer 2007]; factor X + H2O -> activated factor X + ? (factor IXa is a vitamin K-dependent blood coagulation factor that is essential for the amplification or consolidation phase of blood coagulation) [Neuenschwander 2006]; factor X + H2O -> activated factor X + ? (the enzyme acts in complex with factor VIIIa, FVIIIa deficiency causes the bleeding disorder hemaphilia A) [Scheiflinger 2008]; the enzyme is a trypsin-like serine protease in plasma that binds to its cofactor factor VIIIa on negatively charged membrane surfaces in the presence of Ca2+, i.e. intrinsic Xase, to activate factor X to factor Xa in the clotting cascade, factor IXa plays an essential role in hemostasis and its deficiency is associated with the life threatening disease, hemophilia B [Yang 2006]; factor X + H2O -> activated factor X + ? (proteolytic activity, factor IXa acts as part of phosphocholine/phosphoserine vesicles interacting with factor VIIIa in the complex in a sodium-dependent manner, overview) [Gopalakrishna 2006]; D-Leu-Phg-Arg-4-nitroanilide + H2O -> D-Leu-Phg-Arg + 4-nitroaniline [Hartmann 2009]; factor X -> ? (activation of factor X to factor Xa) [Hartmann 2009]; methylsulfonyl-D-cyclohexylglycyl-Arg-7-amido-4-methylcoumarin + H2O -> methylsulfonyl-D-cyclohexylglycyl-Arg + 7-amino-4-methylcoumarin (assay at 37°C) [Hartmann 2009]; Factor X + H2O -> Factor Xa + ? [Hosseini 2010, Misenheimer 2010, Yang 2010, Johnson 2010, Wu 2010, Cunha 2011, Branchini 2013, Sullenger 2012, Bloem 2013, Wakabayashi 2013, Neuenschwander 2012, Majumder 2014, Kitazawa 2018, Perot 2015]
Natural substrates and products in Homo sapiens: factor IX has clotting activity [Hosseini 2010]; human recombinant factor IX has blood clotting activity [Cunha 2011]; Factor X + H2O -> Factor Xa + ? (the activation of factor X by factor IXa-factor VIIIa complex, known as the intrinsic tenase complex, results in the loss of a 55-residue activation peptide and subsequent formation of activated factor X) [Venkateswarlu 2014]
Substrates and products in Homo sapiens: factor X + H2O -> factor Xa (product: activated form) [Thompson 1986]; factor X + H2O -> factor Xa [Osterud 1978, Sturzebecher 1997, London 2000, Hopfner 1999, Fay 1999, Ahmed 1990, Panteleev 2004, Yang 2005, Batt 2004, Lu 2004, Butenas 2004, Yang 2004, Schmidt 2005, Ndonwi 2005]; methoxycarbonyl-D-Nle-Gly-Arg-p-nitroanilide + H2O -> ? (rFIXa, ethanol, 25% v/v enhances the activity 6fold, methanol 4fold, ethylene glycol, 25-40% v/v enhances the activity up to 20fold, glycerol, 50% v/v enhances the activity 6fold) [Sturzebecher 1997]; methylsulfonyl-D-cyclohexylglycyl-Gly-Arg-p-nitroanilide + H2O -> methylsulfonyl-D-cyclohexylglycyl-Gly-Arg + 4-nitroaniline [Sturzebecher 1997]; methylsulfonyl-D-hexahydrotyrosyl-Gly-Arg-p-nitroanilide + H2O -> ? [Sturzebecher 1997]; fIXa among the S1 family of serine proteinases is uniquely inefficient against synthetic peptide substrates [Hopfner 1999]; D-cyclohexylglycyl-Gly-Arg-7-amido-4-methylcoumarin + H2O -> D-cyclohexylglycyl-Gly-Arg + 7-amino-4-methylcoumarin [Bedsted 2003]; D-cyclohexylglycyl-Gly-Arg-p-nitroanilide + H2O -> D-cyclohexylglycyl-Gly-Arg + p-nitroaniline [Bedsted 2003]; CH3SO2-D-Leu-Gly-L-Arg-p-nitroanilide + H2O -> CH3SO2-D-Leu-Gly-L-Arg + p-nitroaniline [Yang 2003, Rohlena 2003, Neuenschwander 2004]; acetyl-L-Ala-Gly-Arg-Ser-Leu-amide + H2O -> ? [Neuenschwander 2004]; factor X + H2O -> factor Xa (in the presence of cofactor fVIIIa and Ca2+ on the surface of platelets or endothelial cells via the intrinsic pathway) [Qiao 2005]; methoxycarbonyl-D-cyclohexylglycyl-glycyl-L-arginyl-p-nitroanilide + H2O -> methoxycarbonyl-D-cyclohexylglycyl-glycyl-L-arginine + p-nitroaniline [Lu 2004]; N-alpha-benzyloxycarbonyl-D-arginylglycyl-L-arginine-para-nitroanilide + H2O -> N-alpha-benzyloxycarbonyl-D-arginylglycyl-L-arginine + para-nitroaniline [Yang 2004]; 4-methylsulfonyl-D-Leu-Gly-Arg-p-nitroanilide + H2O -> 4-methylsulfonyl-D-Leu-Gly-Arg + p-nitroaniline [Schmidt 2005]; p-aminobenzamidine + H2O -> p-aminobenzoic acid + NH3 [Schmidt 2005]; factor X + H2O -> activated factor X + ? (factor IXa acts as part of phosphocholine/phosphoserine vesicles interacting with factor VIIIa in the intrinsic tenase complex, the factor IXa heparin-binding exosite participates in both cofactor binding and protease activation, and cofactor affinity is linked to active site conformation and factor X interaction during enzyme assembly, overview) [Misenheimer 2007]; Pefachrome IXa + H2O -> ? (commercial chromogenic substrate) [Misenheimer 2007]
Substrates and products in Homo sapiens: CH3SO2-D-Leu-Gly-Arg-4-nitroanilide + H2O -> ? (commercial chromogenic substrate CBS 31.39) [Neuenschwander 2006]; factor X + H2O -> activated factor X + ? (oligosaccharide binding at loop 99 can allosterically modulate the fIXa active site region) [Neuenschwander 2006]; factor X + H2O -> activated factor X + ? (proteolytic activity, factor IXa acts as part of the FXase complex with factor VIIIa on the surface of phospholipid vesicles, overview) [Gale 2006]; factor X + H2O -> activated factor X + ? (the reaction is performed by the intrinsic FX-activating complex consisting of FIXa and FVIIIa on a negatively charged phospholipid surface in presence of Ca2+) [Scheiflinger 2008]; CH3SO2-D-Leu-Gly-Arg-4-nitroanilide + H2O -> ? (amidolytic activity) [Yang 2006, Gopalakrishna 2006]; factor X + H2O -> activated factor X + ? (factor IXa acts as part of phosphocholine/phosphoserine vesicles interacting with factor VIIIa in the intrinsic tenase complex) [Yang 2006]; the loop harboring the S1 specficity site contains the residues His185, Glu186, and Arg188, which, incontrast to other coagulation factor proteases, e.g. unlike thrombin and factor Xa, do not play a functional role in modulating the catalytic function of fIXa in the intrinsic Xase complex, overview [Yang 2006]; Nalpha-benzyloxycarbonyl-D-Arg-Gly-Arg-4-nitroanilide + H2O -> Nalpha-benzyloxycarbonyl-D-Arg-Gly-Arg + 4-nitroaniline (S-2765) [Misenheimer 2010]; Pefachrome IXa + H2O -> ? (i.e. CH3O2-D-CHG-Gly-Arg-4-nitroanilide) [Misenheimer 2010]; L-Leu-Gly-L-Arg-4-nitroanilide + H2O -> L-Leu-Gly-L-Arg + 4-nitroaniline (CBS 31.39) [Yang 2010]; S-2366 + H2O -> ? [Wang 2010a]; factor IX-binding protein binds factor IXa with high binding-affinity in a Mg2+-dependent manner [Wu 2010]; D-Leu-Phe-Gly-Arg-4-nitroanilide + H2O -> D-Leu-Phe-Gly-Arg + 4-nitroaniline [Sullenger 2012]; CBS 31.39 + H2O -> ? (i.e. CH3SO2-D-Leu-Gly-L-Arg-4-nitroanilide) [Neuenschwander 2012]; CBS 48.03 + H2O -> ? (i.e. CH3OCO-D-Leu-Gly-L-Arg-4-nitroanilide) [Neuenschwander 2012]; Spectrozyme FIXa + H2O -> ? (i.e. D-Leu-phenylated Gly-L-Arg-4-nitroanilide) [Neuenschwander 2012]; Spectrozyme FXIIa -> ? (i.e. D-cyclohexyl-Thr-Gly-L-Arg-4-nitroanilide) [Neuenschwander 2012]; Spectrozyme t-PA + H2O -> ? (i.e. CH3SO2-D-cyclohexyl-Thr-Gly-L-Arg-4-nitroanilide) [Neuenschwander 2012]; Pefa-5523 + H2O -> ? [Majumder 2014]; (methylsulfonyl)-D-cyclohexylalanine-Gly-Arg-7-amido-4-methylcoumarin + H2O -> (methylsulfonyl)-D-cyclohexylalanine-Gly-Arg + 7-amino-4-methylcoumarin (Pefa10) [Kristensen 2016]
Substrates and products in Homo sapiens: (methylsulfonyl)-D-cyclohexylglycine-Gly-Arg-7-amido-4-methylcoumarin + H2O -> (methylsulfonyl)-D-cyclohexylglycine-Gly-Arg + 7-amino-4-methylcoumarin (Pefa9) [Kristensen 2016]; tert-butoxycarbonyl-Ile-Glu-Gly-Arg-7-amido-4-methylcoumarin + H2O -> tert-butoxycarbonyl-Ile-Glu-Gly-Arg + 7-amino-4-methylcoumarin [Kristensen 2016]; Spectrofluor FIXa + H2O -> (methylsulfonyl)-D-cyclohexylglycine-Gly-Arg + 7-amino-4-methylcoumarin (i.e. (methylsulfonyl)-D-cyclohexylglycine-Gly-Arg-7-amido-4-methylcoumarin) [Sakurada 2017]
Cofactors in Homo sapiens: Factor VIIIa (nonenzymatic cofactor) [Wilkinson 2002]; Factor VIIIa (factor IXa binds to factor VIIIa on phospholipid membranes to form an enzymatic complex, the tenase complex) [Blostein 2003]; Factor VIIIa [Perot 2015]
Metals and ions in Homo sapiens: Ca2+ (factor IX activation is the first calcium-dependent reaction in intrinsic system clotting) [Thompson 1986]; Ca2+ [Osterud 1978, Falls 2000, Ahmad 2002, Yang 2003, Rohlena 2003, Schmidt 2005, Zoegg 2009]; Ca2+ (5 mM, optimal concentration for cleavage of factor X by factor IXa on phospholipid membranes) [Blostein 2000]; Ca2+ (4-8fold allosteric activation at 5 mM) [Bedsted 2003]; Ca2+ (for proper binding of factor IXa to phospholipid and factor VIIIa, all of the Ca2+-sites in factor IXa must be filled) [Bajaj 2001]; Ca2+ (binding of a subpopulation of platelets to the enzyme is activated by the protease-activated receptor-1, PAR-1, requirring both release of calcium from internal stores and influx of extracellular calcium, overview) [London 2006]; Ca2+ (activates) [Misenheimer 2007, Yang 2006, Gopalakrishna 2006]; Na+ (activates) [Misenheimer 2007]; Ca2+ (hughly activating) [Neuenschwander 2006]; Ca2+ (the reaction is performed by the intrinsic FX-activating complex consisting of FIXa and FVIIIa on a negatively charged phospholipid surface in presence of Ca2+) [Scheiflinger 2008]; Na+ [Scheiflinger 2008, Zoegg 2009]; Na+ (no requirement for Na+ in presence of Ca2+, can partially substite for Ca2+) [Yang 2006]; lithium ion (activates slightly) [Gopalakrishna 2006]; Na+ (activates the amidolytic activity of the enzyme, but does only marginally influence the proteolytic activity of factor IXa in the prothrombinase complex, not required for activation of factor X) [Gopalakrishna 2006]; Ca2+ (inhibition of activation of aFIX to FIXa when lowering concentration from 1.0 to 0.5 mM) [Kim 2009]; Mg2+ (1.0 mM, highest aFIX concentration of 1.36 IU/ml in combination with 1.0 mM Ca2+) [Kim 2009]; Ca2+ (factor IXa contains a high-affinity Ca2+-binding site) [Johnson 2010]; factor IXa is not a Na+-binding protease [Johnson 2010]; Mg2+ (factor IX-binding protein binds factor IXa with high binding-affinity in a Mg2+-dependent manner) [Wu 2010]; Ca2+ (Ca2+ enhances the activity of factor IXa (5 mM used in assay conditions)) [Neuenschwander 2012]; Ca2+ (5 mM used in assay conditions) [Sakurada 2017]
Activators (+) in Homo sapiens: factor VIII (in modified form, established in the activation of factor X) [Thompson 1986]; Phospholipid (increases the activation of factor X) [Thompson 1986]; platelet factor 3 (in vivo, established in the activation of factor X) [Thompson 1986]; 1,2-propanediol (25-40% v/v, up to 20fold increase of the activity, methoxycarbonyl-D-Nle-Gly-Arg-p-nitroanilide as substrate, rFIXa) [Sturzebecher 1997]; 1,3-Propanediol (affect the activity only to a slight extent) [Sturzebecher 1997]; 1,3-Propanediol (affect the activity only to a slight extent, rFIXa) [Sturzebecher 1997]; 1,4-Butanediol (affect the activity only to a slight extent, rFIXa) [Sturzebecher 1997]; diethylene glycol (increases the activity 2fold) [Sturzebecher 1997]; ethanol (25% v/v, 6fold increase of the activity, methoxycarbonyl-D-Nle-Gly-Arg-p-nitroanilide as substrate, rFIXa, alcohols modify the conformation of FIXa rendering the active-site cleft more easily accessible to tripeptide substrates with a hydrophobic residue in the P3-position) [Sturzebecher 1997]; ethylene glycol (25-40% v/v, up to 20fold increase of the activity, methoxycarbonyl-D-Nle-Gly-Arg-p-nitroanilide as substrate, rFIXa) [Sturzebecher 1997]; glycerol (50% v/v, 6fold increase of the activity, methoxycarbonyl-D-Nle-Gly-Arg-p-nitroanilide as substrate, rFIXa) [Sturzebecher 1997]; i-erythritol (50% v/v, 1.5fold increase of the activity, methoxycarbonyl-D-Nle-Gly-Arg-p-nitroanilide as substrate, rFIXa) [Sturzebecher 1997]; methanol (25% v/v, 4fold increase of the activity, methoxycarbonyl-D-Nle-Gly-Arg-p-nitroanilide as substrate, rFIXa, alcohols modify the conformation of FIXa rendering the active-site cleft more easily accessible to tripeptide substrates with a hydrophobic residue in the P3-position) [Sturzebecher 1997]; tert-butanol (up to 10% v/v, increase of the activity, higher concentrations lead to a drastic activity decrease, methoxycarbonyl-D-Nle-Gly-Arg-p-nitroanilide as substrate, rFIXa, alcohols modify the conformation of FIXa rendering the active-site cleft more easily accessible to tripeptide substrates with a hydrophobic residue in the P3-position) [Sturzebecher 1997]; factor IX (concentrations of approximately 100 nM, physiological levels in plasma, increases the activation of factor X catalyzed by factor IXa by increasing the affinity of the factor X for the intrinsic factor X activation complex) [London 2000]; Factor VIIIa (protein cofactor, consists of A1, A2, and A3-C1-C2 subunits, A2 enhances the turnover number 100fold, the A1 subunit increases the A2-dependent stimulation by 10fold) [Fay 1999]
Activators (+) in Homo sapiens: Factor VIIIa [Ahmed 1990, Bedsted 2003, Yang 2003, Rohlena 2003, Yang 2010, Chang 2011, Johnson 2010, Cunha 2011, Venkateswarlu 2014, Sullenger 2012]; Factor VIIIa (200000fold activation in the presence of phospholipid membrane through a combinantion of a decrease in Km and an increase in kcat) [Blostein 2000]; GIGAVLKVLTTGLPALISSWIKRKRQQ (approx. 600fold lower km, slight increase in kcat) [Blostein 2000]; phospholipid membrane (200000fold activation in the presence of factor VIIIa through a combinantion of a decrease in Km and an increase in kcat) [Blostein 2000]; TRYLRIHPQSWVHQIALRMEV (approx. 600fold lower km, slight increase in kcat, optimal activation in the presence of 0.5-1 mM Ca2+) [Blostein 2000]; Factor VIIIa (the tenase complex, consisting of factor IXa and factor VIIIa assembled on a phospholipid-containing membrane, is the kinetically significant activator of factor X) [Falls 2000]; phospholipid membrane (phospholipid vesicles composed of 1-palmityl-2-oleoyl-sn-glycero-3-phosphoethanolamine, phosphatidylserine and phosphatidylcholine support factor Xa generation) [Falls 2000]; Factor VIIIa (a ternary complex of factor IXa, factor VIIIa and factor X is assembled on the activated platelet surface) [Ahmad 2002]; phospholipid membrane [Ahmad 2002, Bajaj 2001, Wilkinson 2002, Yang 2003, Rohlena 2003]; Factor VIIIa (stoichoimetric complex with factor IXa, helix 330 of factor IXa interacts with the 558-565 region of factor VIII A2 subunit) [Bajaj 2001]; phospholipid membrane (very strong activation of factor IXa) [Blostein 2003]; Factor VIIIa (bound in complex with FIXa on platelet surface) [Panteleev 2004]; factor FVIIIa [Yang 2005, Schmidt 2005]; enoxaparin (in the presence of bovine pancreatic trypsin inhibitor) [Neuenschwander 2004]; heparin (20fold increased activity, with 30% ethylene glycol) [Neuenschwander 2004]; factor VIIa/tissue factor [Lu 2004]; factor FVIIa (in complex with tissue factor and Ca2+) [Schmidt 2005]; factor FXIa (in presence of 5 mM CaCl2) [Schmidt 2005]; Phospholipid (provided by platelet surface) [Schmidt 2005]; FIXa (12.5 nM in Tris buffered saline/Ca2+ for 2 h at 37 °C) [Ndonwi 2005]; Factor VIIIa (factor IXa acts as part of phosphocholine/phosphoserine vesicles interacting with factor VIIIa in the intrinsic tenase complex) [Misenheimer 2007]; heparin (activates by mediating cofactor binding, heparin binds to an exosite on the factor IXa protease domain, the factor IXa heparin-binding exosite participates in both cofactor binding and protease activation, and cofactor affinity is linked to active site conformation and factor X interaction during enzyme assembly, overview) [Misenheimer 2007]
Activators (+) in Homo sapiens: Phospholipids (factor IXa acts as part of phosphocholine/phosphoserine vesicles interacting with factor VIIIa in the intrinsic tenase complex) [Misenheimer 2007]; anionic phospholipid (highly activating) [Neuenschwander 2006]; vitamin K (dependent on) [Neuenschwander 2006, Yang 2006, Gopalakrishna 2006]; Factor VIIIa (binding curves of FIXa and FVIIIa, binding of factor VIIIa with engineered disulfide bond resulting in a more stable FVIIIa: C662C1828 FVIIIa binds with similar affinity to that of wild-type FVIIIa, while C664-C1826 FVIIIa binds to FIXa with a significantly lower affinity, binding structures, overview) [Gale 2006]; Phospholipids (the vesicles binding the enzyme consist of 40% phosphatidylcholine, 20% phosphatidylserine, and 40% phosphatidylethanolamine) [Gale 2006]; factor IX-specific antibodies (antibosies specific for human factor I, e.g. 198A1, 198B3, and 224F3, enhance the factor IXa activity mimicking the stimulatory effect of FVIIIa, and thus can replace FVIIIa as cofactor in the FX activation reaction, overview) [Scheiflinger 2008]; Factor VIIIa (binds to the activated factor IX and enhances the activation of factor X by several orders of magnitude) [Scheiflinger 2008]; Phospholipid (the reaction is performed by the intrinsic FX-activating complex consisting of FIXa and FVIIIa on a negatively charged phospholipid surface in presence of Ca2+) [Scheiflinger 2008]; cofactor VIIIa [Zoegg 2009]; FVIII (in absence of FVIIIa decreased catalytic activity of enzyme FIXa) [Hartmann 2009]; tissue factor [Sullenger 2012]; Factor XIa (factor XIa proteolytically activates factor IX by an exosite- and Ca2+-mediated release-rebind mechanism. XIa cleaves IX after Arg145, forming IXalpha, and then after Arg180, forming IXabeta) [Geng 2012]; Factor VIIIa (the factor VIII region 1803-1818 binds activated factor IX) [Bloem 2013]; Factor VIIIa (factor VIIIa functions as a cofactor for factor IXa in the conversion of zymogen factor X to factor Xa. Factor IXa binding affinity for factor VIIIa is significantly reduced in the presence of GMA8011 (about 10fold)) [Wakabayashi 2013]; ethylene glycol (enhances the activity of factor IXa (30% (v/v) used in assay conditions)) [Neuenschwander 2012]; low molecular weight heparin (enhances the activity of factor IXa (0.01 mM used in assay conditions)) [Neuenschwander 2012]; 1,2-dicaproyl-sn-glycero-3-phospho-L-serine (up-regulates the catalytic activity of the enzyme) [Majumder 2014]; phosphatidylserine (up-regulates the catalytic activity of the enzyme) [Majumder 2014]
Activators (+) in Homo sapiens: emicizumab (factorIXa/factorX bispecific antibody. Emicizumab functions as a cofactor to promote the factor IXa-catalyzed factor X activation) [Kitazawa 2018]; Factor VIIIa (factor VIIIa may directly modulate the active catalytic site of factor IXa to increase kcat of the factor IXa-catalyzed factor X activation) [Kitazawa 2018]

References:
[Thompson 1986] Thompson, A.R. Structure, function and molecular defects of factor IX (1986), Blood, 67, 565-572.
[Osterud 1978] Osterud, B.; Bouma, B.N.; Griffin, J.H. Human blood coagulation factor IX (1978), J. Biol. Chem., 253, 5946-5951.
[Sturzebecher 1997] Sturzebecher, J.; Kopetzki, E.; Bode, W.; Hopfner, K.P. Dramatic enhancement of the catalytic activity of coagulation factor IXa by alcohols (1997), FEBS Lett., 412, 295-300.
[London 2000] London, F.S.; Walsh, P.N. Zymogen factor IX potentiates factor IXa-catalyzed activation (2000), Biochemistry, 39, 9850-9858.
[Hopfner 1999] Hopfner, K.P.; Lang, A.; Karcher, A.; Sichler, K.; Kopetzki, E.; Barndstetter, H.; Huber, R.; Bode, W.; Engh, R.A. Coagulation factor IXa: the relaxed conformation of Tyr99 blocks substrate binding (1999), Structure Fold. Des., 7, 989-996.
[Fay 1999] Fay, P.J.; Koshibu, K.; Mastri, M. The A1 and the A2 subunits of factor VIIIa synergistically stimulate factor IXa catalytic activity (1999), J. Biol. Chem., 274, 15401-15406.
[Ahmed 1990] Ahmed, S.S.; Rawala-Sheikh, R.; Monroe, D.M.; Roberts, H.R.; Walsh, P.N. Comparative platelet binding and kinetic studies with normal and variant factor IXa molecules (1990), J. Biol. Chem., 265, 20907-20911.
[Blostein 2000] Blostein, M.D.; Rigby, A.C.; Furie, B.C.; Furie, B.; Gilbert, G.E. Amphipathic helices support function of blood coagulation factor IXa (2000), Biochemistry, 39, 12000-12006.
[Falls 2000] Falls, L.A.; Furie, B.; Furie, B.C. Role of phosphatidylethanolamine in assembly and function of the factor IXa-factor VIIIa complex on membrane surfaces (2000), Biochemistry, 39, 13216-13222.
[Ahmad 2002] Ahmad, S.S.; Walsh, P.N. Coordinate binding studies of the substrate (factor X) with the cofactor (factor VIII) in the assembly of the factor X activating complex on the activated platelet surface (2002), Biochemistry, 41, 11269-11276.
[Bedsted 2003] Bedsted, T.; Swanson, R.; Chuang, Y.J.; Bock, P.E.; Bjork, I.; Olson, S.T. Heparin and calcium ions dramatically enhance antithrombin reactivity with factor IXa by generating new interaction exosites (2003), Biochemistry, 42, 8143-8152.
[Bajaj 2001] Bajaj, S.P.; Schmidt, A.E.; Mathur, A.; Padmanabhan, K.; Zhong, D.; Mastri, M.; Fay, P.J. Factor IXa:factor VIIIa interaction. helix 330-338 of factor ixa interacts with residues 558-565 and spatially adjacent regions of the a2 subunit of factor VIIIa (2001), J. Biol. Chem., 276, 16302-16309.
[Wilkinson 2002] Wilkinson, F.H.; London, F.S.; Walsh, P.N. Residues 88-109 of factor IXa are important for assembly of the factor X activating complex (2002), J. Biol. Chem., 277, 5725-5733.
[Yang 2003] Yang, L.; Manithody, C.; Olson, S.T.; Rezaie, A.R. Contribution of basic residues of the autolysis loop to the substrate and inhibitor specificity of factor IXa (2003), J. Biol. Chem., 278, 25032-25038.
[Blostein 2003] Blostein, M.D.; Furie, B.C.; Rajotte, I.; Furie, B. The Gla domain of factor IXa binds to factor VIIIa in the tenase complex (2003), J. Biol. Chem., 278, 31297-31302.
[Wiebe 2003] Wiebe, E.M.; Stafford, A.R.; Fredenburgh, J.C.; Weitz, J.I. Mechanism of catalysis of inhibition of factor IXa by antithrombin in the presence of heparin or pentasaccharide (2003), J. Biol. Chem., 278, 35767-35774.
[Rohlena 2003] Rohlena, J.; Kolkman, J.A.; Boertjes, R.C.; Mertens, K.; Lenting, P.J. Residues Phe342-Asn346 of activated coagulation factor IX contribute to the interaction with low density lipoprotein receptor-related protein (2003), J. Biol. Chem., 278, 9394-9401.
[Rusconi 2002] Rusconi, C.P.; Scardino, E.; Layzer, J.; Pitoc, G.A.; Ortel, T.L.; Monroe, D.; Sullenger, B.A. RNA aptamers as reversible antagonists of coagulation factor IXa (2002), Nature, 419, 90-94.
[Panteleev 2004] Panteleev, M.A.; Saenko, E.L.; Ananyeva, N.M.; Ataullakhanov, F.I. Kinetics of Factor X activation by the membrane-bound complex of Factor IXa and Factor VIIIa (2004), Biochem. J., 381, 779-794.
[Yang 2005] Yang, X.; Walsh, P.N. An ordered sequential mechanism for Factor IX and Factor IXa binding to platelet receptors in the assembly of the Factor X-activating complex (2005), Biochem. J., 390, 157-167.
[Neuenschwander 2004] Neuenschwander, P.F. Exosite occupation by heparin enhances the reactivity of blood coagulation factor IXa (2004), Biochemistry, 43, 2978-2986.
[Batt 2004] Batt, D.G.; Qiao, J.X.; Modi, D.P.; Houghton, G.C.; Pierson, D.A.; Rossi, K.A.; Luettgen, J.M.; Knabb, R.M.; Jadhav, P.K.; Wexler, R.R. 5-Amidinoindoles as dual inhibitors of coagulation factors IXa and Xa (2004), Bioorg. Med. Chem. Lett., 14, 5269-5273.
[Qiao 2005] Qiao, J.X.; Cheng, X.; Modi, D.P.; Rossi, K.A.; Luettgen, J.M.; Knabb, R.M.; Jadhav, P.K.; Wexler, R.R. 5-Amidinobenzo[b]thiophenes as dual inhibitors of factors IXa and Xa (2005), Bioorg. Med. Chem. Lett., 15, 29-35.
[Lu 2004] Lu, G.; Broze, G.J.; Krishnaswamy, S. Formation of factors IXa and Xa by the extrinsic pathway: differential regulation by tissue factor pathway inhibitor and antithrombin III (2004), J. Biol. Chem., 279, 17241-17249.
[Butenas 2004] Butenas, S.; Orfeo, T.; Gissel, M.T.; Brummel, K.E.; Mann, K.G. The significance of circulating factor IXa in blood (2004), J. Biol. Chem., 279, 22875-22882.
[Yang 2004] Yang, X.; Chang, Y.J.; Lin, S.W.; Walsh, P.N. Identification of residues Asn89, Ile90, and Val107 of the factor IXa second epidermal growth factor domain that are essential for the assembly of the factor X-activating complex on activated platelets (2004), J. Biol. Chem., 279, 46400-46405.
[Schmidt 2005] Schmidt, A.E.; Stewart, J.E.; Mathur, A.; Krishnaswamy, S.; Bajaj, S.P. Na+ site in blood coagulation factor IXa: effect on catalysis and factor VIIIa binding (2005), J. Mol. Biol., 350, 78-91.
[Ndonwi 2005] Ndonwi, M.; Broze, G.; Bajaj, S.P. The first epidermal growth factor-like domains of factor Xa and factor IXa are important for the activation of the factor VII-tissue factor complex (2005), J. Thromb. Haemost., 3, 112-118.
[London 2006] London, F.S.; Marcinkiewicz, M.; Walsh, P.N. PAR-1-stimulated factor IXa binding to a small platelet subpopulation requires a pronounced and sustained increase of cytoplasmic calcium (2006), Biochemistry, 45, 7289-7298.
[Misenheimer 2007] Misenheimer, T.M.; Buyue, Y.; Sheehan, J.P. The heparin-binding exosite is critical to allosteric activation of factor IXa in the intrinsic tenase complex: the role of arginine 165 and factor X (2007), Biochemistry, 46, 7886-7895.
[Neuenschwander 2006] Neuenschwander, P.F.; Williamson, S.R.; Nalian, A.; Baker-Deadmond, K.J. Heparin modulates the 99-loop of factor IXa: effects on reactivity with isolated Kunitz-type inhibitor domains (2006), J. Biol. Chem., 281, 23066-23074.
[Gale 2006] Gale, A.J.; Radtke, K.P.; Cunningham, M.A.; Chamberlain, D.; Pellequer, J.L.; Griffin, J.H. Intrinsic stability and functional properties of disulfide bond-stabilized coagulation factor VIIIa variants (2006), J. Thromb. Haemost., 4, 1315-1322.
[Scheiflinger 2008] Scheiflinger, F.; Dockal, M.; Rosing, J.; Kerschbaumer, R.J. Enhancement of the enzymatic activity of activated coagulation factor IX by anti-factor IX antibodies (2008), J. Thromb. Haemost., 6, 315-322.
[Yang 2006] Yang, L.; Gopalakrishna, K.; Manithody, C.; Rezaie, A.R. Expression, purification and characterization of factor IX derivatives using a novel vector system (2006), Protein Expr. Purif., 50, 196-202.
[Gopalakrishna 2006] Gopalakrishna, K.; Rezaie, A.R. The influence of sodium ion binding on factor IXa activity (2006), Thromb. Haemost., 95, 936-941.
[Zoegg 2009] Zoegg, T.; Brandstetter, H. Activation mechanisms of coagulation factor IX (2009), Biol. Chem., 390, 391-400.
[Yang 2009] Yang, Y.H.; Chien, D.; Wu, M.; FitzGerald, J.; Grossman, J.M.; Hahn, B.H.; Hwang, K.K.; Chen, P.P. Novel autoantibodies against the activated coagulation factor IX (FIXa) in the antiphospholipid syndrome that interpose the FIXa regulation by antithrombin (2009), J. Immunol., 182, 1674-1680.
[Becker 2009] Becker, R.C.; Oney, S.; Becker, K.C.; Sullenger, B. Antidote-controlled antithrombotic therapy targeting factor IXa and von Willebrand factor (2009), Ann. N. Y. Acad. Sci., 1175, 61-70.
[Gettins 2009] Gettins, P.G.; Olson, S.T. Activation of antithrombin as a factor IXa and Xa inhibitor involves mitigation of repression rather than positive enhancement (2009), FEBS Lett., 583, 3397-3400.
[Kim 2009] Kim, W.H.; Kim, J.S.; Kim, J.S.; Yoon, Y.; Lee, G.M. Effect of Ca2+ and Mg2+ concentration in culture medium on the activation of recombinant factor IX produced in Chinese hamster ovary cells (2009), J. Biotechnol., 142, 275-278.
[Hartmann 2009] Hartmann, R.; Dockal, M.; Kammlander, W.; Panholzer, E.; Nicolaes, G.A.; Fiedler, C.; Rosing, J.; Scheiflinger, F. Factor IX mutants with enhanced catalytic activity (2009), J. Thromb. Haemost., 7, 1656-1662.
[Zögg 2009] Zögg, T.; Brandstetter, H. Structural basis of the cofactor- and substrate-assisted activation of human coagulation factor IXa (2009), Structure, 17, 1669-1678.
[Hosseini 2010] Hosseini, S.; Zomorodipour, A.; Jalal, R.; Sabouni, F.; Ataei, F. A study of the expression of functional human coagulation factor IX in keratinocytes using a nonviral vector regulated by K14 promoter (2010), Appl. Biochem. Biotechnol., 162, 1599-1611.
[Misenheimer 2010] Misenheimer, T.M.; Sheehan, J.P. The regulation of factor IXa by supersulfated low molecular weight heparin (2010), Biochemistry, 49, 9997-10005.
[Yang 2010] Yang, L.; Manithody, C.; Qureshi, S.H.; Rezaie, A.R. Role of the residues of the 39-loop in determining the substrate and inhibitor specificity of factor IXa (2010), J. Biol. Chem., 285, 28488-28495.
[Wang 2010a] Wang, S.; Beck, R.; Blench, T.; Burd, A.; Buxton, S.; Malic, M.; Ayele, T.; Shaikh, S.; Chahwala, S.; Chander, C.; Holland, R.; Merette, S.; Zhao, L.; Blackney, M.; Watts, A. Studies of benzothiophene template as potent factor IXa (FIXa) inhibitors in thrombosis (2010), J. Med. Chem., 53, 1465-1472.
[Wang 2010b] Wang, S.; Beck, R.; Burd, A.; Blench, T.; Marlin, F.; Ayele, T.; Buxton, S.; Dagostin, C.; Malic, M.; Joshi, R.; Barry, J.; Sajad, M.; Cheung, C.; Shaikh, S.; Chahwala, S.; Chander, C.; Baumgartner, C.; Holthoff, H.P.; Murray, E.; Blackney, M.; Giddings, A. Structure based drug design: development of potent and selective factor IXa (FIXa) inhibitors (2010), J. Med. Chem., 53, 1473-1482.
[Chang 2011] Chang, L.; Yang, C.; Chua, A.; Lin, Y.; Lai, S. Sustained release of transgenic human factor IX: Preparation, characterization, and in vivo efficacy (2011), Mol. Pharm., 8, 1767-1774.
[Johnson 2010] Johnson, D.J.; Langdown, J.; Huntington, J.A. Molecular basis of factor IXa recognition by heparin-activated antithrombin revealed by a 1.7-A structure of the ternary complex (2010), Proc. Natl. Acad. Sci. USA, 107, 645-650.
[Wu 2010] Wu, H.; Xu, X.; Zhang, L.; Shen, D.; Peng, L.; Zhang, Y.; Song, J. Mg(II)-induced binding of factor IX-binding protein from the venom of Agkistrodon Halys Pallas with factor Xa (2010), Toxicon, 55, 1358-1364.
[Cunha 2011] Cunha, N.; Murad, A.; Ramos, G.; Maranhao, A.; Brígido, M.; Araujo, A.; Lacorte, C.; Aragao, F.; Covas, D.; Fontes, A.; Souza, G.; Vianna, G.; Rech, E. Accumulation of functional recombinant human coagulation factor IX in transgenic soybean seeds (2011), Transgenic Res., 20, 841-855.
[Venkateswarlu 2014] Venkateswarlu, D. Structural insights into the interaction of blood coagulation co-factor VIIIa with factor IXa: a computational protein-protein docking and molecular dynamics refinement study (2014), Biochem. Biophys. Res. Commun., 452, 408-414.
[Branchini 2013] Branchini, A.; Campioni, M.; Mazzucconi, M.; Biondo, F.; Mari, R.; Bicocchi, M.; Bernardi, F.; Pinotti, M. Replacement of the Y450 (c234) phenyl ring in the carboxyl-terminal region of coagulation factor IX causes pleiotropic effects on secretion and enzyme activity (2013), FEBS Lett., 587, 3249-3253.
[Sullenger 2012] Sullenger, B.; Woodruff, R.; Monroe, D.M. Potent anticoagulant aptamer directed against factor IXa blocks macromolecular substrate interaction (2012), J. Biol. Chem., 287, 12779-12786.
[Geng 2012] Geng, Y.; Verhamme, I.M.; Messer, A.; Sun, M.F.; Smith, S.B.; Bajaj, S.P.; Gailani, D. A sequential mechanism for exosite-mediated factor IX activation by factor XIa (2012), J. Biol. Chem., 287, 38200-38209.
[Bloem 2013] Bloem, E.; Meems, H.; van den Biggelaar, M.; Mertens, K.; Meijer, A.B. A3 domain region 1803-1818 contributes to the stability of activated factor VIII and includes a binding site for activated factor IX (2013), J. Biol. Chem., 288, 26105-26111.
[Wakabayashi 2013] Wakabayashi, H.; Fay, P.J. Replacing the factor VIII C1 domain with a second C2 domain reduces factor VIII stability and affinity for factor IXa (2013), J. Biol. Chem., 288, 31289-31297.
[Neuenschwander 2012] Neuenschwander, P.F.; Deadmond, K.J.; Zepeda, K.; Rutland, J. Correlation of factor IXa subsite modulations with effects on substrate discrimination (2012), J. Thromb. Haemost., 10, 382-389.
[Majumder 2014] Majumder, R.; Koklic, T.; Sengupta, T.; Cole, D.; Chattopadhyay, R.; Biswas, S.; Monroe, D.; Lentz, B.R. Soluble phosphatidylserine binds to two sites on human factor IXa in a Ca2+ dependent fashion to specifically regulate structure and activity (2014), PLoS ONE, 9, e100006.
[Kristensen 2016] Kristensen, L.H.; Olsen, O.H.; Blouse, G.E.; Brandstetter, H. Releasing the brakes in coagulation factor IXa by co-operative maturation of the substrate-binding site (2016), Biochem. J., 473, 2395-2411 .
[Meng 2015] Meng, D.; Andre, P.; Bateman, T.J.; Berger, R.; Chen, Y.H.; Desai, K.; Dewnani, S.; Ellsworth, K.; Feng, D.; Geissler, W.M.; Guo, L.; Hruza, A.; Jian, T.; Li, H.; Metzger, J.; Parker, D.L.; Reichert, P.; Sherer, E.C.; Smith, C.J.; Sonatore, L.M.; Tschirret-Guth, R.; Wu, J.; Xu, J.; Zhang, T.; Campeau, L.C.; Orr, Development of a novel tricyclic class of potent and selective FIXa inhibitors (2015), Bioorg. Med. Chem. Lett., 25, 5437-5443 .
[Sakurada 2017] Sakurada, I.; Endo, T.; Hikita, K.; Hirabayashi, T.; Hosaka, Y.; Kato, Y.; Maeda, Y.; Matsumoto, S.; Mizuno, T.; Nagasue, H.; Nishimura, T.; Shimada, S.; Shinozaki, M.; Taguchi, K.; Takeuchi, K.; Yokoyama, T.; Hruza, A.; Reichert, P.; Zhang, T.; Wood, H.B.; Nakao, K.; Furusako, S. Discovery of novel aminobenzisoxazole derivatives as orally available factor IXa inhibitors (2017), Bioorg. Med. Chem. Lett., 27, 2622-2628 .
[Kitazawa 2018] Kitazawa, T.; Shima, M. Emicizumab, a humanized bispecific antibody to coagulation factors IXa and X with a factor VIIIa-cofactor activity (2018), Int. J. Hematol., 111, 20-30 .
[Perot 2015] Perot, E.; Enjolras, N.; Le Quellec, S.; Indalecio, A.; Girard, J.; Negrier, C.; Dargaud, Y. Expression and characterization of a novel human recombinant factor IX molecule with enhanced in vitro and in vivo clotting activity (2015), Thromb. Res., 135, 1017-1024 .